SAFB (Homo sapiens): relations recorded in Comparative Toxicogenomics Database
Gene-to-gene relations here were derived automatically, often by joining two papers through a shared chemical. They need not mean that one gene acts on the other.

SAFB has its expression controlled by NOG [PMID 27188386].
SAFB has its state changed by OGA.
SAFB is affected by 1-chloro-2,4-dinitrobenzene; 17beta-estradiol [PMID 31646340, 32145629]; Bisphenol B [PMID 34186270]; FR900359 [PMID 37730182]; Resveratrol [PMID 23557933]; Selenium [PMID 19244175]; aflatoxin B1 [PMID 28458013, 30157460]; arsenite(3-) [PMID 31646340]; benzo[a]pyrene diol epoxide I [PMID 19150397]; benzo[e]pyrene [PMID 30157460]; bisphenol A [PMID 33670352, 34186270]; bortezomib [PMID 20977926]; cadmium atom [PMID 31646340]; caffeine [PMID 35688186]; clozapine [PMID 34122009]; cobalt dichloride [PMID 19376846]; coumestrol [PMID 19167446]; dorsomorphin [PMID 27188386]; enzyme inhibitor [PMID 23301498]; fulvestrant [PMID 31601247, 31646340]; ivermectin [PMID 32959892]; methapyrilene [PMID 30157460]; ozone [PMID 35430440]; perfluorooctanoic acid [PMID 26879310]; phenylmercury acetate [PMID 26272509, 27188386].
SAFB is affected by polychlorobiphenyl [PMID 21334430]; quercetin [PMID 21632981]; raloxifene hydrochloride [PMID 19429434]; ribonucleotide; sunitinib [PMID 31533062]; tamoxifen [PMID 19429434]; trichostatin A [PMID 28542535].